ERCC5: innate immunity interactions
Curated in InnateDB. Organism: Homo sapiens.

ERCC5 physically associates with EP300 (physical association). anti bait coimmunoprecipitation, fibroblast of lung, embryonic fibroblast cell line, PMID 22954786
PCNA and ERCC5 physically associate with CREBBP (physical association). anti bait coimmunoprecipitation, fibroblast of lung, embryonic fibroblast cell line, PMID 22954786